# Lgals3
Organism: Mus musculus
Protein name: Galectin-3

Ligands in cell-cell communication lists:
- Cspg4 (Chondroitin sulfate proteoglycan 4): listed by ConnectomeDB2025; inferred from the human pair; PMID 15181153